Relations of Homo sapiens PLA2G2E in HumanCyc, through Pathway Commons
The pairs below are inferred automatically from reactions and complexes. Any citations are for those, not for the pair itself.

PLA2G2E catalyses a step that follows the step catalysed by CEPT1 [PMID 10191259]; CHPT1; LPCAT1; LPCAT2; LPCAT3; LPCAT4.
PLA2G2E catalyses a step that precedes the step catalysed by CLC; LGALS13; LPCAT1; LPCAT2; LPCAT3; LPCAT4; LYPLA1; LYPLA2; PLA2G15; PNPLA6.